Reaction: NAD+ + Glycerol <-> NADH + H+ + Dihydroxyacetone (SABIO-RK)

Citrobacter freundii: glycerol dehydrogenase (EC 1.1.1.6), dhaD (P45511). Source: Biochemical and molecular characterization of the oxidative branch of glycerol utilization by Citrobacter freundii (PMID 7635824).
  NAD+ + Glycerol => Dihydroxyacetone + NADH + H+; rate law Michaelis-Menten; recombinant; pH 9, 30 °C; concentration(NAD+) 0.0006 M, concentration(Glycerol) 0 to 0.1 M, Km(Glycerol) 0.00127 M
  NAD+ + Glycerol => NADH + H+ + Dihydroxyacetone; rate law Michaelis-Menten; recombinant; pH 9, 30 °C; Km(NAD+) 5.7e-05 M, concentration(NAD+) 0 to 0.0006 M, concentration(Glycerol) 0.1 M
Clostridium butyricum: glycerol dehydrogenase (EC 1.1.1.6), dhaD1 (Q840D8). Source: Separation and characterization of the 1,3-propanediol and glycerol dehydrogenase activities from Clostridium butyricum E5 wild-type and mutant D (PMID 11412332).
  NAD+ + Glycerol => NADH + Dihydroxyacetone + H+
  NAD+ + Glycerol => Dihydroxyacetone + NADH + H+; rate law Michaelis-Menten; pH 9.7, 37 °C; Km(Glycerol) 0.0917 ± 0.0192 M, concentration(NAD+) 0.002 M
  Glycerol + NAD+ => H+ + NADH + Dihydroxyacetone
  NAD+ + Glycerol => NADH + Dihydroxyacetone + H+; rate law Michaelis-Menten; pH 9.7, 37 °C; Km(NAD+) 0.00407 ± 0.00097 M, concentration(Glycerol) 0.1 M
  NADH + H+ + Dihydroxyacetone => Glycerol + NAD+
  NADH + Dihydroxyacetone + H+ => NAD+ + Glycerol; rate law Michaelis-Menten; pH 9.1, 37 °C; concentration(NADH) 0.00037 M, Km(Dihydroxyacetone) 0.00118 ± 0.00013 M
  NADH + Dihydroxyacetone + H+ => NAD+ + Glycerol
  NADH + Dihydroxyacetone + H+ => NAD+ + Glycerol; rate law Michaelis-Menten; pH 9.1, 37 °C; concentration(Dihydroxyacetone) 0.01 M, Km(NADH) 8e-05 ± 1e-05 M
Escherichia coli: glycerol dehydrogenase (EC 1.1.1.6).
  Dihydroxyacetone + NADH + H+ => NAD+ + Glycerol; rate law Michaelis-Menten; recombinant; pH 7, 25 °C; kcat 17.2 s^-1, kcat/Km(Dihydroxyacetone) 5.73e+04 M^-1 s^-1, Km(Dihydroxyacetone) 0.0003 M, concentration(Dihydroxyacetone) 1e-05 to 0.01 M, concentration(NADH) 0.0001 M, concentration(unknown compound) 0.002 mg/ml
  Glycerol + NAD+ => Dihydroxyacetone + NADH + H+; rate law Michaelis-Menten; recombinant; pH 7, 25 °C; Km(Glycerol) 0.056 M, concentration(NAD+) 0.005 M, concentration(Glycerol) 0.0001 to 0.7 M, kcat/Km(Glycerol) 400 M^-1 s^-1, kcat 22.4 s^-1, concentration(unknown compound) 0.002 mg/ml
Escherichia coli: glycerol dehydrogenase (EC 1.1.1.6), gldA (P0A9S5). Source: Purification and properties of a nicotinamide adenine dinucleotide-linked dehydrogenase that serves an Escherichia coli mutant for glycerol catabolism (PMID 40950).
  NAD+ + Glycerol => H+ + Dihydroxyacetone + NADH; activated by NH4+; pH 10, 30 °C; Vmax 0.00135 mol s^-1 g^-1, concentration(NAD+) 0.0006 M, kcat 53.33 s^-1, Km(Glycerol) 0.0014 M, concentration(Glycerol) 0 to 0.1 M, concentration(NH4+) 0.1 M
  Dihydroxyacetone + NADH + H+ => NAD+ + Glycerol; activated by NH4+; pH 10, 30 °C; Km(Dihydroxyacetone) 0.001 M, concentration(NH4+) 0.1 M, Vmax 0.009167 mol s^-1 g^-1
  NAD+ + Glycerol => Dihydroxyacetone + H+ + NADH; inhibited by Ca2+; IC50(Ca2+) 0.001 M
Geobacillus stearothermophilus: glycerol dehydrogenase (EC 1.1.1.6), gldA (P32816). Source: Glycerol dehydrogenase. structure, specificity, and mechanism of a family III polyol dehydrogenase (PMID 11566129).
  NAD+ + Glycerol => Dihydroxyacetone + H+ + NADH
  Glycerol + NAD+ => H+ + Dihydroxyacetone + NADH; recombinant; Km(NAD+) 0.000121 ± 3.1e-06 M, Km(Glycerol) 0.0038 ± 0.00037 M
Geobacillus stearothermophilus: glycerol dehydrogenase (EC 1.1.1.6), gldA (P32816). Source: Isolation and characterisation of the glycerol dehydrogenase from Bacillus stearothermophilus (PMID 2493267).
  Glycerol + NAD+ => NADH + H+ + Dihydroxyacetone; cofactor Zn2+; pH 7.4, 30 °C; Km(Glycerol) 0.05 M, concentration(Zn2+) 2e-05 M, concentration(Glycerol) 0 to 0.5 M, concentration(NAD+) 0 to 0.000186 M, Km(NAD+) 6.2e-05 M
  Glycerol + NAD+ => NADH + H+ + Dihydroxyacetone; cofactor Zn2+; pH 8.4, 30 °C; concentration(Zn2+) 2e-05 M, Km(Glycerol) 0.007 M, Km(NAD+) 3.3e-05 M, concentration(NAD+) 0 to 0.00033 M, concentration(Glycerol) 0 to 0.07 M
  Dihydroxyacetone + NADH + H+ => Glycerol + NAD+; cofactor Zn2+; pH 6, 30 °C; concentration(Dihydroxyacetone) 0 to 0.000875 M, concentration(Zn2+) 2e-05 M, Km(Dihydroxyacetone) 0.000125 M
  NADH + H+ + Dihydroxyacetone => NAD+ + Glycerol; cofactor Zn2+; pH 7.4, 30 °C; concentration(Dihydroxyacetone) 0 to 1.2e-05 M, concentration(Zn2+) 2e-05 M, Km(NADH) 4e-06 M
  H+ + NADH + Dihydroxyacetone => NAD+ + Glycerol; cofactor Zn2+; pH 8.4, 30 °C; concentration(Dihydroxyacetone) 0 to 0.00094 M, Km(Dihydroxyacetone) 9.4e-05 M, concentration(Zn2+) 2e-05 M
  NADH + Dihydroxyacetone + H+ => NAD+ + Glycerol; cofactor Zn2+; rate law Substrate inhibition; pH 8.4, 30 °C; concentration(Zn2+) 2e-05 M, concentration(Dihydroxyacetone) 0 to 0.01 M, Ki(Dihydroxyacetone) 0.0038 ± 0.0012 M, concentration(NADH) 4e-05 M, Km(Dihydroxyacetone) 9.4e-05 ± 4.2e-05 M, concentration(Dihydroxyacetone) 0 to 0.01 M
  H+ + Dihydroxyacetone + NADH => NAD+ + Glycerol; cofactor Zn2+; rate law Substrate inhibition; pH 6, 30 °C; Ki(Dihydroxyacetone) 0.15 ± 0.034 M, Km(Dihydroxyacetone) 0.000124 ± 2.5e-05 M, concentration(Zn2+) 2e-05 M, concentration(Dihydroxyacetone) 0 to 0.01 M, concentration(Dihydroxyacetone) 0 to 0.01 M, concentration(NADH) 4e-05 M
Geobacillus stearothermophilus: glycerol dehydrogenase (EC 1.1.1.6), gldA (P32816). Source: The identification of a lysine residue reactive to pyridoxal-5-phosphate in the glycerol dehydrogenase from the thermophile Bacillus stearothermophilus (PMID 8399385).
  NAD+ + Glycerol => Dihydroxyacetone + H+ + NADH; rate law Michaelis-Menten; pH 7.2, 21 °C; concentration(unknown compound) 5e-05 M, Km(Glycerol) 0.05 M, concentration(NAD+) 0.0011 M
  NAD+ + Glycerol => H+ + NADH + Dihydroxyacetone; rate law Michaelis-Menten; pH 7.2, 21 °C; concentration(unknown compound) 5e-05 M, Km(NAD+) 0.00011 M, concentration(Glycerol) 0.5 M
  Glycerol + NAD+ => NADH + Dihydroxyacetone + H+; inhibited by Pyridoxal phosphate
Ovis aries: L-iditol 2-dehydrogenase (EC 1.1.1.14), SORD (P07846). Source: Substrate specificity of sheep liver sorbitol dehydrogenase (PMID 9461546).
  NAD+ + Glycerol => NADH + Dihydroxyacetone + H+; tissue liver